# CCT complex (chaperonin containing TCP1 complex, CCT6B variant), testis specific
Organism: Bos taurus
Source: CORUM 5.0

Subunits:
- CCT2
- CCT3
- CCT4
- CCT5
- CCT6B
- CCT7
- CCT8
- TCP1